Krt33a (MGI:MGI:1919138)
Organism: Mus musculus
Type: Gene Ontology causal activity model

Annotated activities:
- Krt33a has protein binding; input Q9CRS6 [physical interaction: PMID 11591653]